HHEX
Type: protein
Organism: Homo sapiens
Identifier: Q03014
Protein name: Hematopoietically-expressed homeobox protein HHEX

Curated causal relations that act on it:
1. RUNX1 (Runt-related transcription factor 1) up-regulates the quantity of HHEX by transcriptional regulation.
  Evidence (PMID 28213513; Homo sapiens): We identified Hhex as a direct target of RUNX1 and FLT3-ITD stimulation and confirmed high HHEX expression in FLT3-ITD AMLs. HHEX could replace RUNX1 in cooperating with FLT3-ITD to induce AML.